Organism: Lactiplantibacillus plantarum (strain ATCC BAA-793 / NCIMB 8826 / WCFS1) (Lactobacillus plantarum)

Sub-pathway: malonyl-CoA from acetyl-CoA
Step 1 of 1: Acetyl-coenzyme A carboxylase carboxyl transferase subunit beta 1, gene accD1 (lp_0591), UniProt Q88YZ2, EC 2.1.3.15
  N(6)-carboxybiotinyl-L-lysyl-[protein] + acetyl-CoA = N(6)-biotinyl-L-lysyl-[protein] + malonyl-CoA [RHEA:54728]
  Cofactors: Zn(2+)
  Location: Cytoplasm
  Function: Component of the acetyl coenzyme A carboxylase (ACC) complex. Biotin carboxylase (BC) catalyzes the carboxylation of biotin on its carrier protein (BCCP) and then the CO(2) group is transferred by the transcarboxylase to acetyl-CoA to form malonyl-CoA.
  Evidence for the pathway: by sequence model
Step 1 of 1: Acetyl-coenzyme A carboxylase carboxyl transferase subunit beta 2, gene accD2 (lp_1679), UniProt Q88WG0, EC 2.1.3.15
  N(6)-carboxybiotinyl-L-lysyl-[protein] + acetyl-CoA = N(6)-biotinyl-L-lysyl-[protein] + malonyl-CoA [RHEA:54728]
  Cofactors: Zn(2+)
  Location: Cytoplasm
  Function: Component of the acetyl coenzyme A carboxylase (ACC) complex. Biotin carboxylase (BC) catalyzes the carboxylation of biotin on its carrier protein (BCCP) and then the CO(2) group is transferred by the transcarboxylase to acetyl-CoA to form malonyl-CoA.
  Evidence for the pathway: by sequence model

Pathway: malonyl-CoA biosynthesis (lipid metabolism) in Lactiplantibacillus plantarum (strain ATCC BAA-793 / NCIMB 8826 / WCFS1) (Lactobacillus plantarum).
